Cycle on Wheels: Is APP Key to the AppBp1 Pathway?
Cycle on Wheels: Is APP Key to the AppBp1 Pathway?. Y Chen, et al. Austin Alzheimers Parkinsons Dis. 2014;1(2):id1008. PMC4283775, F2

In the neddylation pathway, Mg++ATP and nedd8 bind NAE nucleotide binding site, react to yield nedd8-AMP, and release inorganic pyrophosphate. Nedd8-AMP then react with the thiol of the NAE active site cysteine, form the NAE-nedd8 thioester, and release AMP. A second ATP and nedd8 bind AppBp1/Uba3 to form nedd8-AMP, resulting in the fully loaded complex containing two nedd8 molecules, covalently bound nedd8 thioester and nedd8-AMP that occupies the NAE adenylation domain. This form of NAE activates the transfer of nedd8 to the conjugating enzyme by a transthiolation reaction. Subsequently, nedd8 is covalently attached to a Cullin in a lysine residue in the conserved Cullin domain. Neddylation of the Cullin activates the Cullin ubiquitin ligase. In the ubiquitination pathway, Uba1 functions similarly to NAE, but activates ubiquitin, which is ligated to target proteins when Cullin ubiquitin ligase are activated by neddylation. A Cul1 ubiquitin ligase complex (purple) known as SCF complex, is given as an example. The SCF complex consists of the zinc-finger protein, which binds to the C-terminus of Cul1, the adaptor protein Skp1, which binds to the N-terminus of Cul1. The substrate β-catenin is recruited by a specific F-box protein βTrCP1. The ubiquitin chain is recognized by the 26S proteasome, which leads to proteasomal degradation.

Text mining of the figure suggests these Homo sapiens genes: CUL1, RBX1, UBA1
